Decreased, intracellular serotonin leads to Decreased, packaged serotonin
Key event relationship 1432, AOP-Wiki
Upstream event: Decreased, intracellular serotonin
Downstream event: Decreased, packaged serotonin

Part of:
- Network of SSRIs (selective serotonin reuptake inhibitors) (AOP 214)
- Mental stress to depression (AOP 221)
- Mental stress to agitation (AOP 222)
- SSRI (Selective serotonin reuptake inhibitor) to hypertension (AOP 226)